tofacitinib
Danio rerio, Comparative Toxicogenomics Database, MeSH C479163

Interactions in context:
- tofacitinib inhibits the reaction [Trinitrobenzenesulfonic Acid results in increased expression of MYD88 mRNA] (PMID 36343746)
- tofacitinib inhibits the reaction [Trinitrobenzenesulfonic Acid results in increased expression of NFKB2 mRNA] (PMID 36343746)
- tofacitinib inhibits the reaction [Trinitrobenzenesulfonic Acid results in increased expression of TNFA mRNA] (PMID 36343746)

Effects on cell and tissue processes:
- [tofacitinib co-treated with Trinitrobenzenesulfonic Acid] affects apoptotic process, in Intestines (PMID 36343746)
- tofacitinib results in increased apoptotic process, in Intestines (PMID 36343746)
- tofacitinib inhibits the reaction [Trinitrobenzenesulfonic Acid results in decreased cell population proliferation], in Intestines, Goblet Cells (PMID 36343746)
- tofacitinib inhibits the reaction [Trinitrobenzenesulfonic Acid results in increased leukocyte migration involved in inflammatory response], in Intestines (PMID 36343746)
- tofacitinib inhibits the reaction [Trinitrobenzenesulfonic Acid results in increased necrotic cell death], in Intestines (PMID 36343746)
